4-aminobutanoate degradation I

Organisms with evidence: Escherichia coli str. K-12 substr. MG1655, Saccharomyces cerevisiae, Pseudomonas fluorescens, Cupriavidus necator H16, Homo sapiens, Solanum lycopersicum, Alicycliphilus denitrificans, Arabidopsis thaliana
Source: MetaCyc

Identifier: PWY-6535
Synonyms: γ-amino-butyrate shunt; GABA degradation,4-aminobutyrate degradation I,4-aminobutanoic acid degradation I
Pathway class: 4-Aminobutanoate Degradation
Part of: superpathway of 4-aminobutanoate degradation; GABA shunt I; GABA shunt II
Linked pathways: 4-aminobutanoate -> putrescine degradation I -> putrescine degradation II; succinate -> TCA cycle I (prokaryotic)
Expected taxonomic range: Opisthokonta; Viridiplantae; Bacteria

Reaction steps:
1. 4-aminobutanoate + 2-oxoglutarate <=> succinate semialdehyde + L-glutamate (EC 2.6.1.19; GABATRANSAM-RXN)
   enzyme: 4-aminobutyrate transaminase [Escherichia coli], encoded by gabT (b2662); cofactors: pyridoxal 5'-phosphate; inhibited by phenylhydrazine, carboxymethoxylamine, N-ethylmaleimide, Hg2+, 5,5'-dithio-bis-2-nitrobenzoate, gabaculine, hydroxylamine; located in cytosol
   enzyme: gamma-aminobutyrate transaminase [Saccharomyces cerevisiae], encoded by UGA1 (YGR019W); cofactors: pyridoxal 5'-phosphate
   enzyme: 4-aminobutyrate transaminase [Pseudomonas fluorescens], encoded by gabT (Q4KKA1)
   enzyme: 4-aminobutyrate aminotransferase [Escherichia coli], encoded by puuE (b1302); cofactors: pyridoxal 5'-phosphate; located in cytosol
   enzyme: 4-aminobutyrate aminotransferase [Ralstonia eutropha], encoded by gabT (Q0K2K2)
   enzyme: 4-aminobutyrate aminotransferase [Homo sapiens], encoded by ABAT (P80404); cofactors: pyridoxal 5'-phosphate; inhibited by vigabatrin; located in mitochondrial lumen
2. succinate semialdehyde + H2O + NAD+ => succinate + NADH + 2 H+ (EC 1.2.1.24; SUCCINATE-SEMIALDEHYDE-DEHYDROGENASE-RXN)
   enzyme: succinate semialdehyde dehydrogenase [Homo sapiens], encoded by ALDH5A1 (P51649); activated by glutarate semialdehyde (allosteric); inhibited by 3-hydroxybenzaldehyde, Cu2+, Zn2+, disulfiram, Cr3+, Cd2+, Hg2+, 4-hydroxybenzaldehyde; located in mitochondrion
   enzyme: succinate semialdehyde dehydrogenase (NAD+) [Escherichia coli], encoded by sad (b1525); located in cytosol
   enzyme: succinate semialdehyde dehydrogenase, gene not recorded (protein succinic semialdehyde dehydrogenase); inhibited by AMP (competitive), NADH (competitive), ATP (noncompetitive), ADP, pyridoxal 5'-phosphate, 4-hydroxybenzaldehyde
   enzyme: succinate semialdehyde dehydrogenase [Solanum lycopersicum], encoded by SSR1 (B1Q3F6)
   enzyme: succinate-semialdehyde dehydrogenase (NAD+) [Escherichia coli], encoded by puuC (b1300); located in cytosol
   enzyme: succinate semialdehyde dehydrogenase, gene not recorded (protein NAD-dependent succinate semialdehyde dehydrogenase)
   enzyme: succinate-semialdehyde dehydrogenase (NAD+) [Alicycliphilus denitrificans], encoded by nmpF (A0A222FYW4)
   enzyme: succinate semialdehyde dehydrogenase (NAD+) [Arabidopsis thaliana], encoded by SSADH1

Genes (10): gabT, UGA1, puuE, ABAT, ALDH5A1, sad, SSR1, puuC, nmpF, SSADH1
